Pathway figure: Molecular Pathways: Aspirin and Wnt Signaling—A Molecularly Targeted Approach to Cancer Prevention and Treatment
Paper: Molecular Pathways: Aspirin and Wnt Signaling—A Molecularly Targeted Approach to Cancer Prevention and Treatment. Manish K. Gala, et al. Clin Cancer Res. ;21(7):1543-1548. PMC4383688
Candidate Homo sapiens genes, from OCR of the figure and alias matching: FZD10, FZD2, WNT9A, WNT9B, WNT10A, CTNNB1, FZD5, FZD3, FZD8, WNT3A, MYC, APC, AXIN1, AXIN2, WNT16, WNT4, WNT2, WNT3, WNT5A, FZD6, FZD7, WNT8B, LRP6, LRP5, WNT2B, TCF7L2, WNT1, FZD1, WNT5B, WNT8A, WNT7A, FZD9, FZD4, WNT10B, WNT6, WNT11, WNT7B

Caption: (A) Canonical Wnt Signaling. Without activation of the Wnt ligand, β-catenin interacts with a complex consisting of Axin, APC, and GSK3β and is targeted for destruction. With Wnt ligand stimulation, β-catenin is allowed to accumulate in the cytosol and translocate into nucleus. In the nucleus, it forms a transcriptional activation complex with TCF7L2 to promote transcription of genes involved in proliferation and patterning. (B) The interaction of aspirin with Wnt signaling. Aspirin interacts at numerous levels to inhibit Wnt signaling, including the COX-2/PGE2Pathway and the β-catenin destruction complex.
